# NEIL2
Organism: Homo sapiens
Identifier: Q969S2
Protein name: Endonuclease 8-like 2

Regulation collected from pathway and interaction resources:
EP300 (Histone acetyltransferase p300) acts on NEIL2 [HPRD, iPTMnet; PMID 15175427]
YBX1 (Y-box-binding protein 1) activates NEIL2 [SPIKE; PMID 17611195]
Signalling regulators without a cited paper, each activates NEIL2: STK11 [Wang]
AR (Androgen receptor) regulates transcription of NEIL2 [HTRIdb; PMID 20610535]
Binding partners, no direction known: MEOX1 [HuRI, IntAct; PMID 25416956, 32296183]; TRIM27 [HuRI, IntAct; PMID 25416956, 32296183]

Intercellular roles and location: intracellular